Nubpl (MGI:MGI:1924076)
Organism: Mus musculus
Type: Gene Ontology causal activity model

Other statements:
- Nubpl (located in mitochondrion) [high throughput direct assay: PMID 18614015]